N-desmethylacetamiprid
Homo sapiens, Comparative Toxicogenomics Database, MeSH C000608435

Effects on cell and tissue processes:
- N-desmethylacetamiprid affects hormone metabolic process, in Serum (PMID 34073889)
